CNR2 (cannabinoid receptor 2 (macrophage))
Signalling relations curated in SPIKE. Organism: Homo sapiens.

- Member of: Rhodopsin-alpha (family)